Curated chemical-gene interactions, Comparative Toxicogenomics Database
Organism: Oryctolagus cuniculus

Interactions in context:
- the compound analog binds to and results in increased activity of PTGDR protein (PMID 11937363)

Compound: Prostaglandins (MeSH D011453)
